Dimethylallyl diphosphate biosynthesis in Bacteroides fragilis (strain ATCC 25285 / DSM 2151 / CCUG 4856 / JCM 11019 / LMG 10263 / NCTC 9343 / Onslow / VPI 2553 / EN-2)

Class: Isoprenoid biosynthesis

Sub-pathway: dimethylallyl diphosphate from (2E)-4-hydroxy-3-methylbutenyl diphosphate
Step 1 of 1: 4-hydroxy-3-methylbut-2-enyl diphosphate reductase, gene ispH (BF3536), UniProt Q5L9K3, EC 1.17.7.4
  isopentenyl diphosphate + 2 oxidized [2Fe-2S]-[ferredoxin] + H2O = (2E)-4-hydroxy-3-methylbut-2-enyl diphosphate + 2 reduced [2Fe-2S]-[ferredoxin] + 2 H(+) [RHEA:24488]
  dimethylallyl diphosphate + 2 oxidized [2Fe-2S]-[ferredoxin] + H2O = (2E)-4-hydroxy-3-methylbut-2-enyl diphosphate + 2 reduced [2Fe-2S]-[ferredoxin] + 2 H(+) [RHEA:24825]
  Cofactors: [4Fe-4S] cluster
  Evidence for the pathway: by sequence model
